GIN1 (Homo sapiens): relations recorded in Comparative Toxicogenomics Database

GIN1 is affected by (-)-epigallocatechin 3-gallate [PMID 22079256]; Lactic Acid [PMID 30851411]; N(alpha)-methyl-L-tryptophan [PMID 31054353]; aflatoxin M1 [PMID 30928695]; all-trans-retinoic acid [PMID 21934132]; cisplatin [PMID 27392435]; copper(II) sulfate [PMID 19549813]; cyclosporin A [PMID 20106945]; formaldehyde [PMID 23649840]; methylmercury chloride [PMID 28001369]; potassium chromate [PMID 22079256]; resorcinol [PMID 22623647]; thimerosal [PMID 27188386]; urethane [PMID 28818685]; vorinostat [PMID 27188386].